Type: protein
Organism: Homo sapiens

Targets:
[this protein] up-regulates the quantity of iodide (small molecule) by chemical modification. PMID 34674502
[this protein] down-regulates the quantity of L-thyroxine (small molecule) by chemical modification. PMID 8755651
[this protein] increases the expression of MYOD1 by transcriptional regulation (indirect). PMID 20978344

Regulator: DIO2
Identifier: Q92813
Protein name: Type II iodothyronine deiodinase